Caption: Schematic diagram demonstrating the role of RKIP in the regulation of tumor cell drug/immune resistance (black lines). Tumor cells exhibit a constitutively hyperactivated NF-κB pathway which regulates, in large part, the survival, growth, metastasis and resistance of tumor cells. Among many target genes that NF-κB regulates, there exists a dysregulated NF-κB/Snail/YY1/PTEN/RKIP loop that is responsible, in part, for NF-κB-mediated above tumor manifestations. The hyperactivated NF-κB pathway regulates cell proliferation, anti-apoptotic pathways, EMT, metastasis and resistance. These events are the results of NF-κB activation of (1) the metastasis inducer and resistance transcription factor Snail, which regulates CSCs, EMT and anti-apoptotic pathways and (2) the drug/immune resistant transcription factor YY1, which also regulates the transcription of Snail. The overexpression of Snail results in the repression of the metastasis suppressor/drug sensitizers, RKIP and PTEN. The repression of RKIP minimally represses the NF-κB pathway directly and indirectly by the repression of PTEN, which does not inhibit the PI3K/AKT pathway that regulates NF-κB. Overall, the tumor cells exhibit a dysregulated NF-κB /Snail/YY1/PTEN/RKIP loop with the overexpression of NF-κB, Snail and YY1 and under expression of RKIP and PTEN and resulting in tumor cell survival, metastasis and drug resistance (red lines). Inhibition of the dysregulated loop products, on each of the overexpressed NF-κB, YY1, Snail, PI3K/AKT, results in the derepression of RKIP and PTEN and resulting in the inhibition of cell growth, survival, EMT, metastasis, and activation of proapoptotic pathways resulting in sensitization to drug-induced apoptosis. There are many classes of inhibitors that may be used and some examples are illustrated in the scheme, for instance, the expression of the active form of RKIP in its phosphorylated form can be rendered active by the use of phosphatase inhibitors. Inhibitors of NF-κB will have both direct and indirect effects on NF-κB target genes such as Snail and YY1 and derepression of RKIP and PTEN. The direct inhibition of Snail and YY1 will have similar effects as the NF-κB inhibitors. Likewise, inhibitors of the PI3K/AKT pathway will have direct and indirect effects on the inhibition of the NF-κB pathway and its targets Snail and YY1.
Paper: RKIP-Mediated Chemo-Immunosensitization of Resistant Cancer Cells via Disruption of the NF-κB/Snail/YY1/RKIP Resistance-Driver Loop. Benjamin Bonavida. Crit Rev Oncog. ;19(6):431-445. PMC4299472, Figure 1
Pathway figure: Schematic diagram demonstrating the role of RKIP in the regulation of tumor cell drug/immune resistance (black lines)
